hsa-miR-5197-5p
Mus musculus, miRTarBase

Content: experimentally tested microRNA to target interactions; genes are those of the organism named

Weak evidence from HITS-CLIP聽, PMID 24038734 (1):
- Map4 (microtubule-associated protein 4)
